Regulon: YhdI/YdeL regulon
Species: Bacillus amyloliquefaciens FZB42
Database: RegPrecise 3
Biological process: Metabolite transport
Regulator family: GntR/MocR
Regulator locus tag: RBAM_005860
Regulog: YhdI/YdeL - Bacillales
Regulator type: Transcription factor
Size: 1 genes in 1 operons
Method: comparative genomics reconstruction; positions are relative to the first gene's start codon

Regulated operons:
- ydeK. Site: ACTGGCAT-(16)-ACTGGCCA-(8)-AGGCCAAT at -111 (score 10.9). Genes: ydeK (RBAM_005850): Permease of the drug/metabolite transporter (DMT) superfamily.
